Serping1 (MGI:MGI:894696)
Organism: Mus musculus
Type: Gene Ontology causal activity model

Annotated activities:
- Serping1 has complement binding [PMID 9652403]
- Serping1 has serine-type endopeptidase inhibitor activity [PMID 9199246]
Other statements:
- Serping1 (located in extracellular region) [PMID 9652403]